Trafficking
Homo sapiens, MitoCarta3.0 (Rath et al. 2021, PMID:33174596)

Parent terms: is a Mitochondrial dynamics and surveillance

Members (7):
- ARMC10 (armadillo repeat containing 10): (outer membrane)
- ARMCX1 (armadillo repeat containing X-linked 1): (outer membrane)
- ARMCX3 (armadillo repeat containing X-linked 3): (outer membrane)
- MGARP (mitochondria localized glutamic acid rich protein): (membrane)
- MYO19 (myosin XIX): (outer membrane)
- RHOT1 (ras homolog family member T1): (outer membrane)
- RHOT2 (ras homolog family member T2): (outer membrane)
